SIKE1: pathway-derived functional interactions
Reactome functional interaction network. Organism: Homo sapiens.

- SIKE1 is functionally linked, without direction, to [same complex] IKBKE.
- SIKE1 is functionally linked, without direction, to [shared input] IFIH1, MAVS, RIGI, RNF135, TANK, TRAF2, TRAF3, TRAF6, TRIM25, TRIM4.
- SIKE1 is inhibited by (-) [inhibition, same complex, shared input] TBK1.